PRAP1 (proline-rich acidic protein 1)
Signalling relations curated in SPIKE. Organism: Homo sapiens.

Interacts with: GRB2 (Y2H) [PMID 18624398]